Organism: Homo sapiens
Source: PhosphoSitePlus regulatory sites

Modified sites with a known effect (2):
- S74 phosphorylation: KRGRATDsFSGRFED | function: molecular association, regulation; enzymatic activity, inhibited | process: carcinogenesis, inhibited | protein binding: ELF4 (disrupted) | PMID 32170339
- S437 phosphorylation: TSRCLQLsPPSQSKL | function: activity, induced | PMID 23831578

Protein: MKNK2 (MAPK interacting serine/threonine kinase 2)
Protein type: EC 2.7.11.1; KINASE; Kinase, protein; Protein kinase, CAMK; Protein kinase, Ser/Thr (non-receptor); Translation
UniProt: Q9HBH9
